# Biosynthesis of unsaturated fatty acids
KEGG reference pathway map01040
Class: Metabolism > Lipid metabolism

beta-Oxidation, peroxisome, VLCFA (module M00861):
1. (6Z,9Z,12Z,15Z,18Z,21Z)-Tetracosahexaenoyl-CoA => (2E,6Z,9Z,12Z,15Z,18Z,21Z)-Tetracosaheptaenoyl-CoA. Reaction R07934: (6Z,9Z,12Z,15Z,18Z,21Z)-Tetracosahexaenoyl-CoA + Oxygen <=> (2E,6Z,9Z,12Z,15Z,18Z,21Z)-Tetracosaheptaenoyl-CoA + Hydrogen peroxide [EC 1.3.3.6]. Catalysed by acyl-CoA oxidase (ACOX1_3, POX1, K00232).
2. (2E,6Z,9Z,12Z,15Z,18Z,21Z)-Tetracosaheptaenoyl-CoA => (3R,6Z,9Z,12Z,15Z,18Z,21Z)-3-Hydroxytetracosahexaenoyl-CoA. Reaction R07935: (3R,6Z,9Z,12Z,15Z,18Z,21Z)-3-Hydroxytetracosahexaenoyl-CoA <=> (2E,6Z,9Z,12Z,15Z,18Z,21Z)-Tetracosaheptaenoyl-CoA + H2O [EC 4.2.1.119]. Catalysed by (3R)-3-hydroxyacyl-CoA dehydrogenase / 3a,7a,12a-trihydroxy-5b-cholest-24-enoyl-CoA hydratase / enoyl-CoA hydratase 2 (HSD17B4, K12405).
3. (3R,6Z,9Z,12Z,15Z,18Z,21Z)-3-Hydroxytetracosahexaenoyl-CoA => (6Z,9Z,12Z,15Z,18Z,21Z)-3-Oxotetracosahexaenoyl-CoA. Reaction R07936: (3R,6Z,9Z,12Z,15Z,18Z,21Z)-3-Hydroxytetracosahexaenoyl-CoA + NAD+ <=> (6Z,9Z,12Z,15Z,18Z,21Z)-3-Oxotetracosahexaenoyl-CoA + NADH + H+ [EC 1.1.1.-]. Catalysed by (3R)-3-hydroxyacyl-CoA dehydrogenase / 3a,7a,12a-trihydroxy-5b-cholest-24-enoyl-CoA hydratase / enoyl-CoA hydratase 2 (HSD17B4, K12405).
4. (6Z,9Z,12Z,15Z,18Z,21Z)-3-Oxotetracosahexaenoyl-CoA => (4Z,7Z,10Z,13Z,16Z,19Z)-Docosahexaenoyl-CoA. Reaction R07937: (4Z,7Z,10Z,13Z,16Z,19Z)-Docosahexaenoyl-CoA + Acetyl-CoA <=> CoA + (6Z,9Z,12Z,15Z,18Z,21Z)-3-Oxotetracosahexaenoyl-CoA [EC 2.3.1.16, 2.3.1.176]. Catalysed by acetyl-CoA acyltransferase 1 (ACAA1, POT1, K07513); sterol carrier protein 2 (SCP2, SCPX, K08764).
5. New starting compound: (6Z,9Z,12Z,15Z,18Z)-Tetracosapentaenoyl-CoA => (2E,6Z,9Z,12Z,15Z,18Z)-Tetracosahexaenoyl-CoA. Reaction R07950: (6Z,9Z,12Z,15Z,18Z)-Tetracosapentaenoyl-CoA + Oxygen <=> (2E,6Z,9Z,12Z,15Z,18Z)-Tetracosahexaenoyl-CoA + Hydrogen peroxide [EC 1.3.3.6]. Catalysed by acyl-CoA oxidase (ACOX1_3, POX1, K00232).
6. (2E,6Z,9Z,12Z,15Z,18Z)-Tetracosahexaenoyl-CoA => (3R,6Z,9Z,12Z,15Z,18Z)-3-Hydroxytetracosapentaenoyl-CoA. Reaction R07951: (3R,6Z,9Z,12Z,15Z,18Z)-3-Hydroxytetracosapentaenoyl-CoA <=> (2E,6Z,9Z,12Z,15Z,18Z)-Tetracosahexaenoyl-CoA + H2O [EC 4.2.1.119]. Catalysed by (3R)-3-hydroxyacyl-CoA dehydrogenase / 3a,7a,12a-trihydroxy-5b-cholest-24-enoyl-CoA hydratase / enoyl-CoA hydratase 2 (HSD17B4, K12405).
7. (3R,6Z,9Z,12Z,15Z,18Z)-3-Hydroxytetracosapentaenoyl-CoA => (6Z,9Z,12Z,15Z,18Z)-3-Oxotetracosapentaenoyl-CoA. Reaction R07952: (3R,6Z,9Z,12Z,15Z,18Z)-3-Hydroxytetracosapentaenoyl-CoA + NAD+ <=> (6Z,9Z,12Z,15Z,18Z)-3-Oxotetracosapentaenoyl-CoA + NADH + H+ [EC 1.1.1.-]. Catalysed by (3R)-3-hydroxyacyl-CoA dehydrogenase / 3a,7a,12a-trihydroxy-5b-cholest-24-enoyl-CoA hydratase / enoyl-CoA hydratase 2 (HSD17B4, K12405).
8. (6Z,9Z,12Z,15Z,18Z)-3-Oxotetracosapentaenoyl-CoA => (4Z,7Z,10Z,13Z,16Z)-Docosapentaenoyl-CoA. Reaction R07953: (4Z,7Z,10Z,13Z,16Z)-Docosapentaenoyl-CoA + Acetyl-CoA <=> CoA + (6Z,9Z,12Z,15Z,18Z)-3-Oxotetracosapentaenoyl-CoA [EC 2.3.1.16, 2.3.1.176]. Catalysed by acetyl-CoA acyltransferase 1 (ACAA1, POT1, K07513); sterol carrier protein 2 (SCP2, SCPX, K08764).

Further reactions:
* (4Z,7Z,10Z,13Z,16Z,19Z)-Docosahexaenoyl-CoA => (4Z,7Z,10Z,13Z,16Z,19Z)-Docosahexaenoic acid. Reaction R08180: (4Z,7Z,10Z,13Z,16Z,19Z)-Docosahexaenoyl-CoA + H2O <=> CoA + (4Z,7Z,10Z,13Z,16Z,19Z)-Docosahexaenoic acid [EC 3.1.2.2]. Catalysed by acyl-coenzyme A thioesterase 1/2/4 (ACOT1_2_4, K01068).
* Palmitoyl-CoA => Hexadecanoic acid. Reaction R01274: Palmitoyl-CoA + H2O <=> CoA + Hexadecanoic acid [EC 3.1.2.2, 3.1.2.20, 3.1.2.22, 3.1.2.-]. Catalysed by acyl-coenzyme A thioesterase 1/2/4 (ACOT1_2_4, K01068); acyl-CoA thioesterase I (tesA, K10804); acyl-CoA thioesterase II (tesB, K10805); acyl-CoA thioesterase (yciA, K10806); acyl-coenzyme A thioesterase 7 (ACOT7, K17360).
* Octadecanoyl-[acyl-carrier protein] => Oleoyl-[acyl-carrier protein]. Reaction R03370: Octadecanoyl-[acyl-carrier protein] + 2 Reduced ferredoxin + Oxygen + 2 H+ <=> Oleoyl-[acyl-carrier protein] + 2 Oxidized ferredoxin + 2 H2O [EC 1.14.19.2]. Catalysed by acyl-[acyl-carrier protein] desaturase (FAB2, SSI2, K03921); acyl-[acyl-carrier protein] desaturase (desA2, K03922).
* Palmitoyl-CoA => 3-Oxostearoyl-CoA + CO2 + CoA. Reaction R07758: Malonyl-CoA + Palmitoyl-CoA <=> 3-Oxostearoyl-CoA + CoA + CO2 [EC 2.3.1.199]. Catalysed by elongation of very long chain fatty acids protein 6 (ELOVL6, K10203); fatty acid elongase 2 (ELO2, K10245); fatty acid elongase 3 (ELO3, K10246).
* 3-Oxostearoyl-CoA + NADPH + H+ => NADP+ + 3-Hydroxyoctadecanoyl-CoA. Reaction R07759: 3-Oxostearoyl-CoA + NADPH + H+ <=> 3-Hydroxyoctadecanoyl-CoA + NADP+ [EC 1.1.1.330]. Catalysed by 17beta-estradiol 17-dehydrogenase / very-long-chain 3-oxoacyl-CoA reductase (HSD17B12, KAR, K10251).
* 3-Hydroxyoctadecanoyl-CoA => (2E)-Octadecenoyl-CoA. Reaction R07760: 3-Hydroxyoctadecanoyl-CoA <=> (2E)-Octadecenoyl-CoA + H2O [EC 4.2.1.134]. Catalysed by very-long-chain (3R)-3-hydroxyacyl-CoA dehydratase (HACD, PHS1, K10703).
* NADPH + H+ + (2E)-Octadecenoyl-CoA => Stearoyl-CoA. Reaction R07761: (2E)-Octadecenoyl-CoA + NADPH + H+ <=> Stearoyl-CoA + NADP+ [EC 1.3.1.93]. Catalysed by very-long-chain enoyl-CoA reductase (TER, TSC13, K10258).
* Stearoyl-CoA => Oleoyl-CoA. Reaction R02222: Stearoyl-CoA + 2 Ferrocytochrome b5 + Oxygen + 2 H+ <=> Oleoyl-CoA + 2 Ferricytochrome b5 + 2 H2O [EC 1.14.19.1]. Catalysed by stearoyl-CoA desaturase (Delta-9 desaturase) (SCD, desC, K00507).
* Oleoyl-CoA => (9Z)-Octadecenoic acid. Reaction R08176: Oleoyl-CoA + H2O <=> CoA + (9Z)-Octadecenoic acid [EC 3.1.2.2]. Catalysed by acyl-coenzyme A thioesterase 1/2/4 (ACOT1_2_4, K01068); acyl-coenzyme A thioesterase 7 (ACOT7, K17360).
* Links Oleoyl-CoA and Linoleoyl-CoA. Reaction R11043: Oleoyl-CoA + 2 Ferrocytochrome b5 + Oxygen + 2 H+ <=> Linoleoyl-CoA + 2 Ferricytochrome b5 + 2 H2O [EC 1.14.19.6]. Catalysed by omega-6 fatty acid desaturase / acyl-lipid omega-6 desaturase (Delta-12 desaturase) (FAD2, K10256).
* Linoleoyl-CoA => gamma-Linolenoyl-CoA. Reaction R03814: Linoleoyl-CoA + 2 Ferrocytochrome b5 + Oxygen + 2 H+ <=> gamma-Linolenoyl-CoA + 2 Ferricytochrome b5 + 2 H2O [EC 1.14.19.3]. Catalysed by acyl-CoA 6-desaturase (Delta-6 desaturase) (FADS2, K10226).
* gamma-Linolenoyl-CoA => (6Z,9Z,12Z)-Octadecatrienoic acid. Reaction R08181: gamma-Linolenoyl-CoA + H2O <=> CoA + (6Z,9Z,12Z)-Octadecatrienoic acid [EC 3.1.2.2]. Catalysed by acyl-coenzyme A thioesterase 1/2/4 (ACOT1_2_4, K01068); acyl-coenzyme A thioesterase 7 (ACOT7, K17360).
* Linoleoyl-CoA => Linoleate. Reaction R08177: Linoleoyl-CoA + H2O <=> CoA + Linoleate [EC 3.1.2.2]. Catalysed by acyl-coenzyme A thioesterase 1/2/4 (ACOT1_2_4, K01068); acyl-coenzyme A thioesterase 7 (ACOT7, K17360).
* Links Linoleoyl-CoA and (9Z,12Z,15Z)-Octadecatrienoyl-CoA. Reaction R12205: Linoleoyl-CoA + 2 Ferrocytochrome b5 + Oxygen + 2 H+ <=> (9Z,12Z,15Z)-Octadecatrienoyl-CoA + 2 Ferricytochrome b5 + 2 H2O [EC 1.14.19.-]. Catalysed by bifunctional Delta-12/omega-3 fatty acid desaturase (K22993); omega-3 fatty acid desaturase (Delta-15 desaturase) (FAD3, K23006).
* (9Z,12Z,15Z)-Octadecatrienoyl-CoA => (6Z,9Z,12Z,15Z)-Octadecatetraenoyl-CoA. Reaction R07933: (9Z,12Z,15Z)-Octadecatrienoyl-CoA + 2 Ferrocytochrome b5 + Oxygen + 2 H+ <=> (6Z,9Z,12Z,15Z)-Octadecatetraenoyl-CoA + 2 Ferricytochrome b5 + 2 H2O [EC 1.14.19.3]. Catalysed by acyl-CoA 6-desaturase (Delta-6 desaturase) (FADS2, K10226).
* (9Z,12Z,15Z)-Octadecatrienoyl-CoA => (9Z,12Z,15Z)-Octadecatrienoic acid. Reaction R08178: (9Z,12Z,15Z)-Octadecatrienoyl-CoA + H2O <=> CoA + (9Z,12Z,15Z)-Octadecatrienoic acid [EC 3.1.2.2]. Catalysed by acyl-coenzyme A thioesterase 1/2/4 (ACOT1_2_4, K01068); acyl-coenzyme A thioesterase 7 (ACOT7, K17360).
* Oleoyl-CoA => (6Z,9Z)-Octadecadienoyl-CoA. Reaction R12167: Oleoyl-CoA + 2 Ferrocytochrome b5 + Oxygen + 2 H+ <=> (6Z,9Z)-Octadecadienoyl-CoA + 2 Ferricytochrome b5 + 2 H2O [EC 1.14.19.3]. Catalysed by acyl-CoA 6-desaturase (Delta-6 desaturase) (FADS2, K10226).
* Stearoyl-CoA => Octadecanoic acid. Reaction R08174: Stearoyl-CoA + H2O <=> CoA + Octadecanoic acid [EC 3.1.2.2]. Catalysed by acyl-coenzyme A thioesterase 1/2/4 (ACOT1_2_4, K01068); acyl-coenzyme A thioesterase 7 (ACOT7, K17360).
* Links Stearoyl-CoA and Oleoyl-CoA. Reaction R12048: Stearoyl-CoA + NADPH + H+ + Oxygen <=> Oleoyl-CoA + NADP+ + 2 H2O [EC 1.14.19.-]. Catalysed by NADPH-dependent stearoyl-CoA 9-desaturase (desA3, K22769); stearoyl-CoA 9-desaturase NADPH oxidoreductase (K22770).
* Eicosanoyl-CoA => Icosanoic acid. Reaction R08175: Eicosanoyl-CoA + H2O <=> CoA + Icosanoic acid [EC 3.1.2.2]. Catalysed by acyl-coenzyme A thioesterase 1/2/4 (ACOT1_2_4, K01068).
* Docosanoyl-CoA => Docosanoic acid. Reaction R08184: Docosanoyl-CoA + H2O <=> CoA + Docosanoic acid [EC 3.1.2.-].
* Tetracosanoyl-CoA => Tetracosanoic acid. Reaction R08185: Tetracosanoyl-CoA + H2O <=> CoA + Tetracosanoic acid [EC 3.1.2.-].
* Icosenoyl-CoA => Icosenoic acid. Reaction R08186: Icosenoyl-CoA + H2O <=> CoA + Icosenoic acid [EC 3.1.2.-].
* Docosenoyl-CoA => Erucic acid. Reaction R08187: Docosenoyl-CoA + H2O <=> CoA + Erucic acid [EC 3.1.2.-].
* Tetracosenoyl-CoA => (15Z)-Tetracosenoic acid. Reaction R08188: Tetracosenoyl-CoA + H2O <=> CoA + (15Z)-Tetracosenoic acid [EC 3.1.2.-].
* (7Z,10Z,13Z,16Z,19Z)-Docosapentaenoyl-CoA => (7Z,10Z,13Z,16Z,19Z)-Docosapentaenoic acid. Reaction R08189: (7Z,10Z,13Z,16Z,19Z)-Docosapentaenoyl-CoA + H2O <=> CoA + (7Z,10Z,13Z,16Z,19Z)-Docosapentaenoic acid [EC 3.1.2.-].
* (11Z,14Z)-Icosadienoyl-CoA => Icosadienoic acid. Reaction R08190: (11Z,14Z)-Icosadienoyl-CoA + H2O <=> CoA + Icosadienoic acid [EC 3.1.2.-].
* (7Z,10Z,13Z,16Z)-Docosatetraenoyl-CoA => Adrenic acid. Reaction R08191: (7Z,10Z,13Z,16Z)-Docosatetraenoyl-CoA + H2O <=> CoA + Adrenic acid [EC 3.1.2.-].
* (11Z,14Z,17Z)-Icosatrienoyl-CoA => Icosatrienoic acid. Reaction R08192: (11Z,14Z,17Z)-Icosatrienoyl-CoA + H2O <=> CoA + Icosatrienoic acid [EC 3.1.2.-].
* (13Z,16Z)-Docosadienoyl-CoA => (13Z,16Z)-Docosadienoic acid. Reaction R08273: (13Z,16Z)-Docosadienoyl-CoA + H2O <=> CoA + (13Z,16Z)-Docosadienoic acid [EC 3.1.2.-].
* (9Z,12Z,15Z,18Z,21Z)-Tetracosapentaenoyl-CoA => (6Z,9Z,12Z,15Z,18Z,21Z)-Tetracosahexaenoyl-CoA. Reaction R11110: (9Z,12Z,15Z,18Z,21Z)-Tetracosapentaenoyl-CoA + 2 Ferrocytochrome b5 + Oxygen + 2 H+ <=> (6Z,9Z,12Z,15Z,18Z,21Z)-Tetracosahexaenoyl-CoA + 2 Ferricytochrome b5 + 2 H2O [EC 1.14.19.3]. Catalysed by acyl-CoA 6-desaturase (Delta-6 desaturase) (FADS2, K10226).
* (9Z,12Z,15Z,18Z)-Tetracosatetraenoyl-CoA => (6Z,9Z,12Z,15Z,18Z)-Tetracosapentaenoyl-CoA. Reaction R11111: (9Z,12Z,15Z,18Z)-Tetracosatetraenoyl-CoA + 2 Ferrocytochrome b5 + Oxygen + 2 H+ <=> (6Z,9Z,12Z,15Z,18Z)-Tetracosapentaenoyl-CoA + 2 Ferricytochrome b5 + 2 H2O [EC 1.14.19.3]. Catalysed by acyl-CoA 6-desaturase (Delta-6 desaturase) (FADS2, K10226).
* Icosenoyl-CoA => (8Z,11Z)-Icosadienoyl-CoA. Reaction R12168: Icosenoyl-CoA + 2 Ferrocytochrome b5 + Oxygen + 2 H+ <=> (8Z,11Z)-Icosadienoyl-CoA + 2 Ferricytochrome b5 + 2 H2O [EC 1.14.19.3]. Catalysed by acyl-CoA 6-desaturase (Delta-6 desaturase) (FADS2, K10226).
* (8Z,11Z)-Icosadienoyl-CoA => (5Z,8Z,11Z)-Icosatrienoyl-CoA. Reaction R12169: (8Z,11Z)-Icosadienoyl-CoA + 2 Ferrocytochrome b5 + Oxygen + 2 H+ <=> (5Z,8Z,11Z)-Icosatrienoyl-CoA + 2 Ferricytochrome b5 + 2 H2O [EC 1.14.19.44]. Catalysed by acyl-CoA (8-3)-desaturase (Delta-5 desaturase) (FADS1, K10224).
* (11Z,14Z,17Z)-Icosatrienoyl-CoA => (8Z,11Z,14Z,17Z)-Icosatetraenoyl-CoA. Reaction R12170: (11Z,14Z,17Z)-Icosatrienoyl-CoA + 2 Ferrocytochrome b5 + Oxygen + 2 H+ <=> (8Z,11Z,14Z,17Z)-Icosatetraenoyl-CoA + 2 Ferricytochrome b5 + 2 H2O [EC 1.14.19.3]. Catalysed by acyl-CoA 6-desaturase (Delta-6 desaturase) (FADS2, K10226).
* (8Z,11Z,14Z,17Z)-Icosatetraenoyl-CoA => (5Z,8Z,11Z,14Z,17Z)-Icosapentaenoyl-CoA. Reaction R11060: (8Z,11Z,14Z,17Z)-Icosatetraenoyl-CoA + 2 Ferrocytochrome b5 + Oxygen + 2 H+ <=> (5Z,8Z,11Z,14Z,17Z)-Icosapentaenoyl-CoA + 2 Ferricytochrome b5 + 2 H2O [EC 1.14.19.44]. Catalysed by acyl-CoA (8-3)-desaturase (Delta-5 desaturase) (FADS1, K10224).
* (5Z,8Z,11Z,14Z,17Z)-Icosapentaenoyl-CoA => (5Z,8Z,11Z,14Z,17Z)-Icosapentaenoic acid. Reaction R08179: (5Z,8Z,11Z,14Z,17Z)-Icosapentaenoyl-CoA + H2O <=> CoA + (5Z,8Z,11Z,14Z,17Z)-Icosapentaenoic acid [EC 3.1.2.2]. Catalysed by acyl-coenzyme A thioesterase 1/2/4 (ACOT1_2_4, K01068).
* (11Z,14Z)-Icosadienoyl-CoA => 8,11,14-Eicosatrienoyl-CoA. Reaction R12171: (11Z,14Z)-Icosadienoyl-CoA + 2 Ferrocytochrome b5 + Oxygen + 2 H+ <=> 8,11,14-Eicosatrienoyl-CoA + 2 Ferricytochrome b5 + 2 H2O [EC 1.14.19.3]. Catalysed by acyl-CoA 6-desaturase (Delta-6 desaturase) (FADS2, K10226).
* 8,11,14-Eicosatrienoyl-CoA => Dihomo-gamma-linolenate. Reaction R08182: 8,11,14-Eicosatrienoyl-CoA + H2O <=> CoA + Dihomo-gamma-linolenate [EC 3.1.2.2]. Catalysed by acyl-coenzyme A thioesterase 1/2/4 (ACOT1_2_4, K01068).
* 8,11,14-Eicosatrienoyl-CoA => Arachidonyl-CoA. Reaction R11059: 8,11,14-Eicosatrienoyl-CoA + 2 Ferrocytochrome b5 + Oxygen + 2 H+ <=> Arachidonyl-CoA + 2 Ferricytochrome b5 + 2 H2O [EC 1.14.19.44]. Catalysed by acyl-CoA (8-3)-desaturase (Delta-5 desaturase) (FADS1, K10224).
* Arachidonyl-CoA => Arachidonate. Reaction R08183: Arachidonyl-CoA + H2O <=> CoA + Arachidonate [EC 3.1.2.2]. Catalysed by acyl-coenzyme A thioesterase 1/2/4 (ACOT1_2_4, K01068).
* Palmitoyl-CoA => Sapienoyl-CoA. Reaction R12172: Palmitoyl-CoA + 2 Ferrocytochrome b5 + Oxygen + 2 H+ <=> Sapienoyl-CoA + 2 Ferricytochrome b5 + 2 H2O [EC 1.14.19.3]. Catalysed by acyl-CoA 6-desaturase (Delta-6 desaturase) (FADS2, K10226).
* Palmitoyl-CoA => Palmitoleoyl-CoA. Reaction R12173: Palmitoyl-CoA + 2 Ferrocytochrome b5 + Oxygen + 2 H+ <=> Palmitoleoyl-CoA + 2 Ferricytochrome b5 + 2 H2O [EC 1.14.19.1]. Catalysed by stearoyl-CoA desaturase (Delta-9 desaturase) (SCD, desC, K00507).

Other orthologs on the map:
* bile acid-CoA:amino acid N-acyltransferase (BAAT, K00659) [EC 2.3.1.65, 3.1.2.27, 3.1.2.2]
* elongation of very long chain fatty acids protein 2 (ELOVL2, K10205) [EC 2.3.1.199]
* elongation of very long chain fatty acids protein 5 (ELOVL5, K10244) [EC 2.3.1.199]
* elongation of very long chain fatty acids protein 1 (ELOVL1, K10247) [EC 2.3.1.199]
* elongation of very long chain fatty acids protein 3 (ELOVL3, K10248) [EC 2.3.1.199]
* elongation of very long chain fatty acids protein 4 (ELOVL4, K10249) [EC 2.3.1.199]
* elongation of very long chain fatty acids protein 7 (ELOVL7, K10250) [EC 2.3.1.199]

Other compounds on the map:
* Hexadecanoyl-[acp] (C05764)
* Linoleoyl-[acyl-carrier protein] (C16160)
* alpha-Linolenoyl-ACP (C16161)
* Ximenoyl-CoA (C17279)
* Cerotoyl-CoA (C21932)
* Montanoyl-CoA (C21934)
* (7Z,10Z,13Z)-Docosatrienoyl-CoA (C21941)
* cis-Vaccenoyl-CoA (C21945)
* Paullinoyl-CoA (C21947)
* (11Z,14Z,17Z,20Z,23Z)-Hexacosapentaenoyl-CoA (C21949)
* (13Z,16Z,19Z,22Z,25Z)-Octacosapentaenoyl-CoA (C21951)
* (8Z,11Z,14Z,17Z,20Z,23Z)-Hexacosahexaenoyl-CoA (C21953)
* (10Z,13Z,16Z,19Z,22Z,25Z)-Octacosahexaenoyl-CoA (C21959)
* (11Z,14Z,17Z,20Z)-Hexacosatetraenoyl-CoA (C21961)
* (13Z,16Z,19Z,22Z)-Octacosatetraenoyl-CoA (C21963)
* (8Z,11Z,14Z,17Z,20Z)-Hexacosapentaenoyl-CoA (C21965)
* (10Z,13Z,16Z,19Z,22Z)-Octacosapentaenoyl-CoA (C21967)
* (6Z,9Z)-Hexadecadienoyl-CoA (C21981)

Modules:
* Fatty acid elongation in endoplasmic reticulum (M00415)
* beta-Oxidation, peroxisome, VLCFA (M00861)

Diseases:
* H00407
* Peroxisomal beta-oxidation enzyme deficiency

References:
* Jakobsson A et al. Fatty acid elongases in mammals: their regulation and roles in metabolism. Prog Lipid Res 45:237-49 (2006) doi:10.1016/j.plipres.2006.01.004
* Moon YA and Horton JD. Identification of two mammalian reductases involved in the two-carbon fatty acyl elongation cascade. J Biol Chem 278:7335-43 (2003) doi:10.1074/jbc.M211684200
* Han G et al. The Saccharomyces cerevisiae YBR159w gene encodes the 3-ketoreductase of the microsomal fatty acid elongase. J Biol Chem 277:35440-9 (2002) doi:10.1074/jbc.M205620200
* Su HM et al. Peroxisomal straight-chain Acyl-CoA oxidase and D-bifunctional protein are essential for the retroconversion step in docosahexaenoic acid synthesis. J Biol Chem 276:38115-20 (2001) doi:10.1074/jbc.M106326200
* Huyghe S et al. Peroxisomal multifunctional protein-2: the enzyme, the patients and the knockout mouse model. Biochim Biophys Acta 1761:973-94 (2006) doi:10.1016/j.bbalip.2006.04.006
* Denic V and Weissman JS. A molecular caliper mechanism for determining very long-chain fatty acid length. Cell 130:663-77 (2007) doi:10.1016/j.cell.2007.06.031
* Ichi I et al. Identification of genes and pathways involved in the synthesis of Mead acid (20:3n-9), an indicator of essential fatty acid deficiency. Biochim Biophys Acta 1841:204-13 (2014) doi:10.1016/j.bbalip.2013.10.013
* Guillou H et al. The key roles of elongases and desaturases in mammalian fatty acid metabolism: Insights from transgenic mice. Prog Lipid Res 49:186-99 (2010) doi:10.1016/j.plipres.2009.12.002
* Yu M et al. ELOVL4 protein preferentially elongates 20:5n3 to very long chain PUFAs over 20:4n6 and 22:6n3. J Lipid Res 53:494-504 (2012) doi:10.1194/jlr.M021386
* Sawai M et al. The 3-hydroxyacyl-CoA dehydratases HACD1 and HACD2 exhibit functional redundancy and are active in a wide range of fatty acid elongation pathways. J Biol Chem 292:15538-15551 (2017) doi:10.1074/jbc.M117.803171
* Ohno Y et al. ELOVL1 production of C24 acyl-CoAs is linked to C24 sphingolipid synthesis. Proc Natl Acad Sci U S A 107:18439-44 (2010) doi:10.1073/pnas.1005572107
* Naganuma T et al. Biochemical characterization of the very long-chain fatty acid elongase ELOVL7. FEBS Lett 585:3337-41 (2011) doi:10.1016/j.febslet.2011.09.024
* Tamura K et al. Novel lipogenic enzyme ELOVL7 is involved in prostate cancer growth through saturated long-chain fatty acid metabolism. Cancer Res 69:8133-40 (2009) doi:10.1158/0008-5472.CAN-09-0775
* Uemura H. Synthesis and production of unsaturated and polyunsaturated fatty acids in yeast: current state and perspectives. Appl Microbiol Biotechnol 95:1-12 (2012) doi:10.1007/s00253-012-4105-1
* Ferdinandusse S et al. Identification of the peroxisomal beta-oxidation enzymes involved in the biosynthesis of docosahexaenoic acid. J Lipid Res 42:1987-95 (2001)
* PubMed ids linked to this entry: 11500517, 11734571, 12087109, 12482854, 16564093, 16766224, 17719544, 19826053, 20018209, 20937905, 21959040, 22158834, 22562166, 24184513, 28784662
